Organism: Homo sapiens

Regulation collected from pathway and interaction resources:
1. DPP4 (Dipeptidyl peptidase 4) activates [this gene product] [CellPhoneDB, HINT, HPRD, IntAct, SPIKE, Wang; PMID 11390394, 18275857, 21314817]
2. Signalling regulators without a cited paper, each activates [this gene product]: IRF3, STAT1 [SPIKE, Wang]
3. NFKB1 complex induces transcription of [this gene product] [CytReg, ExTRI, GEREDB; PMID 11591697, 17202361, 17274000, 26901772]
4. NFKB1+NFKB2 complex induces transcription of [this gene product] [CytReg, ExTRI, GEREDB; PMID 11591697, 17202361, 17274000, 26901772]
5. NFKB1+REL complex induces transcription of [this gene product] [CytReg, ExTRI, GEREDB; PMID 11591697, 17202361, 17274000, 26901772]
6. NFKB1+RELA complex induces transcription of [this gene product] [CytReg, ExTRI, GEREDB; PMID 11591697, 17202361, 17274000, 26901772]
7. NFKB1+RELB complex induces transcription of [this gene product] [CytReg, ExTRI, GEREDB; PMID 11591697, 17202361, 17274000, 26901772]
8. NFKB2 complex induces transcription of [this gene product] [CytReg, ExTRI, GEREDB; PMID 11591697, 17202361, 17274000, 26901772]
9. NFKB2+REL complex induces transcription of [this gene product] [CytReg, ExTRI, GEREDB; PMID 11591697, 17202361, 17274000, 26901772]
10. NFKB2+RELA complex induces transcription of [this gene product] [CytReg, ExTRI, GEREDB; PMID 11591697, 17202361, 17274000, 26901772]
11. NFKB2+RELB complex induces transcription of [this gene product] [CytReg, ExTRI, GEREDB; PMID 11591697, 17202361, 17274000, 26901772]
12. REL complex induces transcription of [this gene product] [CytReg, ExTRI, GEREDB; PMID 11591697, 17202361, 17274000, 26901772]
13. RELA complex induces transcription of [this gene product] [CytReg, ExTRI, GEREDB; PMID 11591697, 17202361, 17274000, 26901772]
14. RELA+RELB complex induces transcription of [this gene product] [CytReg, ExTRI, GEREDB; PMID 11591697, 17202361, 17274000, 26901772]
15. RELB complex induces transcription of [this gene product] [CytReg, ExTRI, GEREDB; PMID 11591697, 17202361, 17274000, 26901772]
16. REL+RELA complex induces transcription of [this gene product] [CytReg, ExTRI, GEREDB; PMID 11591697, 17202361, 17274000, 26901772]
17. REL+RELB complex induces transcription of [this gene product] [CytReg, ExTRI, GEREDB; PMID 11591697, 17202361, 17274000, 26901772]
18. IRF2 (Interferon regulatory factor 2) induces transcription of [this gene product] [CytReg, ExTRI; PMID 17202361, 19299558]
19. NFKB1 (Nuclear factor NF-kappa-B p105 subunit) induces transcription of [this gene product] [CytReg, ExTRI, GEREDB, RegNetwork, TRED, DoRothEA confidence D; PMID 17202361, 17274000]
20. RELA (Transcription factor p65) induces transcription of [this gene product] [CytReg, ExTRI, RegNetwork, TRED, DoRothEA confidence D; PMID 17202361, 26901772]
21. BCL6 (B-cell lymphoma 6 protein) induces transcription of [this gene product] [CytReg; PMID 21106671]
22. IRF1 (Interferon regulatory factor 1) represses transcription of [this gene product] [CytReg, ExTRI; PMID 17202361]
23. STAT1 (Signal transducer and activator of transcription 1-alpha/beta) induces transcription of [this gene product] [ARACNe-GTEx, CytReg, JASPAR, KEGG, DoRothEA confidence B; PMID 17202361]
24. STAT3 (Signal transducer and activator of transcription 3) induces transcription of [this gene product] [CytReg, ExTRI, NTNU.Curated; PMID 17202361]
25. hsa-miR-1298-5p targets the mRNA of [this gene product] [miRTarBase; PMID 33469358]
26. hsa-miR-34a targets the mRNA of [this gene product] [miRTarBase; PMID 33229509]
27. Binding partners, no direction known: IRF3 [KEGG]

Intercellular roles and location: ecm, extracellular, ligand, secreted

Target: CXCL11
Identifier: O14625
Protein name: C-X-C motif chemokine 11